MNXR199897: reaction in the MetaNetX namespace

Reaction: (2R)-2-hydroxy-4-oxobutanoate (MNXM1559802) + a reduced two electron carrier (MNXM36) = (2R)-2,4-dihydroxybutanoate (MNXM1559803) + Acceptor (MNXM8975)
Not balanced or not checked.
Compounds:
- (2R)-2-hydroxy-4-oxobutanoate (MNXM1559802; metacycM:CPD-25707), C4H5O4, charge -1, SMILES O=CC[C@@H](O)C(=O)[O-]
- a reduced two electron carrier (MNXM36; metacycM:Donor-H2), H4*, charge 0, SMILES [H][*]([H])([H])[H]
- (2R)-2,4-dihydroxybutanoate (MNXM1559803; metacycM:CPD-25708), C4H7O4, charge -1, SMILES O=C([O-])[C@H](O)CCO
- Acceptor (MNXM8975; keggC:C00028)
EC numbers: 1.1.1

The same reaction in each source database:
- MetaCyc RXN-23225: (2R)-2,4-dihydroxybutanoate + an oxidized electron carrier <= (2R)-2-hydroxy-4-oxobutanoate + a reduced two electron carrier
